Enzyme: (-)-endo-alpha-bergamotene synthase [(2Z,6Z)-farnesyl diphosphate cyclizing]
EC 4.2.3.54
Class: Lyases > Carbon-oxygen lyases > Acting on phosphates
Systematic name: (2Z,6Z)-farnesyl diphosphate lyase [cyclizing; (-)-endo-alpha-bergamotene-forming]
Also called: SBS (ambiguous)

[Reaction]
(2Z,6Z)-farnesyl diphosphate = (-)-endo-alpha-bergamotene + diphosphate

[Reactions in KEGG]
2-cis,6-cis-Farnesyl diphosphate <=> (-)-endo-alpha-Bergamotene + Diphosphate (R09607)

[Substrates]
(2Z,6Z)-farnesyl diphosphate

[Products]
(-)-endo-alpha-bergamotene; diphosphate

[Comment]
The enzyme synthesizes a mixture of sesquiterpenoids from (2Z,6Z)-farnesyl diphosphate. Following dephosphorylation of (2Z,6Z)-farnesyl diphosphate, the (2Z,6Z)-farnesyl carbocation is converted to either the (6R)- or the (6S)-bisabolyl cations depending on the stereochemistry of the 6,1 closure. The (6R)-bisabolyl cation will then lead to the formation of (+)-alpha-santalene (see EC 4.2.3.50), while the (6S)-bisabolyl cation will give rise to (+)-endo-beta-bergamotene (EC 4.2.3.53) as well as (-)-endo-alpha-bergamotene. Small amounts of (-)-epi-beta-santalene are also formed from the (6R)-bisabolyl cation and small amounts of (-)-exo-alpha-bergamotene are formed from the (6S)-bisabolyl cation [1].

[Orthologs]
santalene and bergamotene synthase (SBS, K15798)

[History]
EC 4.2.3.54 created 2010

[References]
Sallaud C et al. A novel pathway for sesquiterpene biosynthesis from Z,Z-farnesyl pyrophosphate in the wild tomato Solanum habrochaites. Plant Cell 21:301-17 (2009) PMID:19155349
